Caption: Model for Induction of the HR and Resistance to TCV.Inoculation of TCV on resistant Arabidopsis results in an HR at the point of inoculation and the accumulation of SA (). Development of the HR is mediated by the dominant HRT gene. Resistance is regulated by HRT and a second gene, RRT. The product of the dominant RRT allele or alleles present in susceptible ecotypes may act as a suppressor (T-bars) of the HRT-mediated resistance pathway downstream of SA and HR. Alternately, the protein encoded by the recessive rrt allele in Di-17 may directly or indirectly interact with HRT or a component downstream in the HRT-mediated defense pathway to facilitate transduction of the signal leading to TCV resistance. Although HRT is required for resistance, it is unclear if the HR is necessary also (question marks). Initiation of the HR and the signaling steps leading to resistance are blocked (T-bars) in plants expressing the nahG gene encoding salicylate hydroxylase. SA-mediated signaling leading to PR-1 expression is transduced by both NPR1-dependent and NPR1-independent pathways, which are blocked by the expression of nahG. The NPR1-dependent pathway, utilized for the activation of resistance to some bacterial and fungal pathogens, is not required for the HR or resistance to TCV. Ethylene- or JA-mediated signaling that leads to PDF1.2 expression and resistance to some fungal and bacterial pathogens is not necessary for the HR or resistance to TCV because mutations resulting in insensitivity to ethylene (etr1-1) or JA (coi1-1) do not affect either of these phenotypes. Thus, the pathways required for resistance to TCV differ from those for bacterial or fungal pathogens.
Paper: Resistance to Turnip Crinkle Virus in Arabidopsis Is Regulated by Two Host Genes and Is Salicylic Acid Dependent but NPR1, Ethylene, and Jasmonate Independent. Pradeep Kachroo, et al. Plant Cell. 2000 May;12(5):677-691. PMC139920, F10
Pathway figure: Model for Induction of the HR and Resistance to TCV.Inoculation of TCV on resistant Arabidopsis results in an HR at the point of inoculation and the accumulation of SA ()
